Pathway figure: Schematic representation of the proposed mechanism of hsa_circ_0081143 in GC
Paper: hsa_circ_0081143 promotes cisplatin resistance in gastric cancer by targeting miR-646/CDK6 pathway. Minghui Xue, et al. Cancer Cell Int. 2019;19:25. PMC6359821, F6
Possible Homo sapiens genes, matched automatically to the figure's text: ATP6AP1, CDK6, TIMM8A, AGO2
